Curated chemical-gene interactions, Comparative Toxicogenomics Database
Organism: Homo sapiens

The compound results in decreased expression of protein:
- MTOR, SNAI1, SNAI2, VIM (PMID 32687844)

The compound results in increased expression of protein:
- BECN1, CDH1, NCOA4 (PMID 32687844)

Interactions in context:
- 2-(4-morpholinyl)-8-phenyl-4H-1-benzopyran-4-one promotes the reaction [the compound results in decreased expression of and results in decreased phosphorylation of AKT1 protein] (PMID 32687844)
- the compound results in decreased expression of and results in decreased phosphorylation of AKT1 protein (PMID 32687844)
- pifithrin inhibits the reaction [the compound results in decreased expression of and results in decreased phosphorylation of AKT1 protein] (PMID 32687844)
- 3-methyladenine inhibits the reaction [the compound results in increased expression of BECN1 protein] (PMID 32687844)
- Acetylcysteine inhibits the reaction [the compound results in increased expression of BECN1 protein] (PMID 32687844)
- Deferoxamine inhibits the reaction [the compound results in increased expression of BECN1 protein] (PMID 32687844)
- Acetylcysteine inhibits the reaction [the compound results in increased expression of CDH1 protein] (PMID 32687844)
- the compound inhibits the reaction [NCOA4 protein affects the expression of CDH1 protein] (PMID 32687844)
- the compound inhibits the reaction [TGFB1 protein results in decreased expression of CDH1 protein] (PMID 32687844)
- pifithrin inhibits the reaction [the compound results in increased expression of CDH1 protein] (PMID 32687844)
- 3-methyladenine inhibits the reaction [the compound results in decreased expression of FTH1 protein] (PMID 32687844)
- Acetylcysteine inhibits the reaction [the compound results in decreased expression of FTH1 protein] (PMID 32687844)
- Deferoxamine inhibits the reaction [the compound results in decreased expression of FTH1 protein] (PMID 32687844)
- the compound inhibits the reaction [TGFB1 protein results in increased expression of FTH1 protein] (PMID 32687844)
- the compound results in decreased expression of and results in increased degradation of FTH1 protein (PMID 32687844)
- pifithrin inhibits the reaction [the compound results in increased degradation of FTH1 protein] (PMID 32687844)
- 3-methyladenine inhibits the reaction [the compound results in increased expression of and results in increased lipidation of MAP1LC3B protein] (PMID 32687844)
- Acetylcysteine inhibits the reaction [the compound results in increased expression of and results in increased lipidation of MAP1LC3B protein] (PMID 32687844)
- Deferoxamine inhibits the reaction [the compound results in increased expression of and results in increased lipidation of MAP1LC3B protein] (PMID 32687844)
- the compound results in increased expression of and results in increased lipidation of MAP1LC3B protein (PMID 32687844)
- pifithrin inhibits the reaction [the compound results in decreased expression of MTOR protein] (PMID 32687844)
- 3-methyladenine inhibits the reaction [the compound results in increased expression of NCOA4 protein] (PMID 32687844)
- Acetylcysteine inhibits the reaction [the compound results in increased expression of NCOA4 protein] (PMID 32687844)
- Deferoxamine inhibits the reaction [the compound results in increased expression of NCOA4 protein] (PMID 32687844)
- the compound inhibits the reaction [NCOA4 protein affects the expression of SNAI1 protein] (PMID 32687844)
- the compound inhibits the reaction [NCOA4 protein affects the expression of SNAI2 protein] (PMID 32687844)
- the compound inhibits the reaction [NCOA4 protein affects the expression of VIM protein] (PMID 32687844)
- the compound inhibits the reaction [TGFB1 protein results in decreased expression of NCOA4 protein] (PMID 32687844)
- pifithrin inhibits the reaction [the compound results in increased expression of NCOA4 protein] (PMID 32687844)
- Acetylcysteine inhibits the reaction [the compound results in decreased expression of SNAI1 protein] (PMID 32687844)
- Acetylcysteine inhibits the reaction [the compound results in decreased expression of SNAI2 protein] (PMID 32687844)
- the compound inhibits the reaction [TGFB1 protein results in increased expression of VIM protein] (PMID 32687844)
- 2-(4-morpholinyl)-8-phenyl-4H-1-benzopyran-4-one inhibits the reaction [the compound results in increased expression of and results in increased phosphorylation of TP53 protein] (PMID 32687844)
- the compound results in increased expression of and results in increased phosphorylation of TP53 protein (PMID 32687844)
- pifithrin inhibits the reaction [the compound results in increased expression of and results in increased phosphorylation of TP53 protein] (PMID 32687844)
- Acetylcysteine inhibits the reaction [the compound results in decreased expression of VIM protein] (PMID 32687844)
- pifithrin inhibits the reaction [the compound results in decreased expression of VIM protein] (PMID 32687844)

Effects on cell and tissue processes:
- the compound affects cellular iron ion homeostasis, in Stomach, Cell Line, Tumor (PMID 32687844)
- [the compound affects cellular iron ion homeostasis] which results in decreased abundance of Iron, in Stomach, Cell Line, Tumor (PMID 32687844)
- NCOA4 protein affects the reaction [[the compound affects cellular iron ion homeostasis] which results in decreased abundance of Iron], in Stomach, Cell Line, Tumor (PMID 32687844)
- the compound results in decreased cellular metabolic process, in Stomach, Cell Line, Tumor (PMID 32687844)
- Acetylcysteine inhibits the reaction [the compound results in decreased epithelial to mesenchymal transition], in Stomach, Cell Line, Tumor (PMID 32687844)
- the compound inhibits the reaction [TGFB1 protein results in increased epithelial to mesenchymal transition], in Stomach, Cell Line, Tumor (PMID 32687844)
- [the compound inhibits the reaction [TGFB1 protein results in increased epithelial to mesenchymal transition]] which affects the expression of CDH1 protein, in Stomach, Cell Line, Tumor (PMID 32687844)
- [the compound inhibits the reaction [TGFB1 protein results in increased epithelial to mesenchymal transition]] which affects the expression of VIM protein, in Stomach, Cell Line, Tumor (PMID 32687844)
- the compound results in decreased epithelial to mesenchymal transition, in Stomach, Cell Line, Tumor (PMID 32687844)
- Acetylcysteine inhibits the reaction [[the compound affects reactive oxygen species metabolic process] which results in increased abundance of Reactive Oxygen Species], in Stomach, Cell Line, Tumor (PMID 32687844)
- the compound affects reactive oxygen species metabolic process, in Stomach, Cell Line, Tumor (PMID 32687844)
- [the compound affects reactive oxygen species metabolic process] which results in increased abundance of Reactive Oxygen Species, in Stomach, Cell Line, Tumor (PMID 32687844)
- NCOA4 protein affects the reaction [[the compound affects reactive oxygen species metabolic process] which results in increased abundance of Reactive Oxygen Species], in Stomach, Cell Line, Tumor (PMID 32687844)
- pifithrin inhibits the reaction [[the compound affects reactive oxygen species metabolic process] which results in increased abundance of Reactive Oxygen Species], in Stomach, Cell Line, Tumor (PMID 32687844)

Compound: di-n-propyldithiocarbamate (MeSH C057978)
